Isopentenyl diphosphate biosynthesis via DXP pathway in Frankia casuarinae (strain DSM 45818 / CECT 9043 / HFP020203 / CcI3)

Class: Isoprenoid biosynthesis

Sub-pathway: isopentenyl diphosphate from 1-deoxy-D-xylulose 5-phosphate
Step 2 of 6: 2-C-methyl-D-erythritol 4-phosphate cytidylyltransferase, gene ispD (Francci3_4254), UniProt Q2J542, EC 2.7.7.60
  2-C-methyl-D-erythritol 4-phosphate + CTP + H(+) = 4-CDP-2-C-methyl-D-erythritol + diphosphate [RHEA:13429]
  Function: Catalyzes the formation of 4-diphosphocytidyl-2-C-methyl-D-erythritol from CTP and 2-C-methyl-D-erythritol 4-phosphate (MEP).
  Evidence for the pathway: by sequence model
Step 4 of 6: 2-C-methyl-D-erythritol 2,4-cyclodiphosphate synthase, gene ispF (Francci3_4253), UniProt Q2J543, EC 4.6.1.12
  4-CDP-2-C-methyl-D-erythritol 2-phosphate = 2-C-methyl-D-erythritol 2,4-cyclic diphosphate + CMP [RHEA:23864]
  Cofactors: a divalent metal cation
  Function: Involved in the biosynthesis of isopentenyl diphosphate (IPP) and dimethylallyl diphosphate (DMAPP), two major building blocks of isoprenoid compounds. Catalyzes the conversion of 4-diphosphocytidyl-2-C-methyl-D-erythritol 2-phosphate (CDP-ME2P) to 2-C-methyl-D-erythritol 2,4-cyclodiphosphate (ME-CPP) with a corresponding release of cytidine 5-monophosphate (CMP).
  Evidence for the pathway: by sequence model
Step 5 of 6: 4-hydroxy-3-methylbut-2-en-1-yl diphosphate synthase (flavodoxin), gene ispG (Francci3_3573), UniProt Q2J717, EC 1.17.7.3
  (2E)-4-hydroxy-3-methylbut-2-enyl diphosphate + oxidized [flavodoxin] + H2O + 2 H(+) = 2-C-methyl-D-erythritol 2,4-cyclic diphosphate + reduced [flavodoxin] [RHEA:43604]
  Cofactors: [4Fe-4S] cluster
  Evidence for the pathway: by sequence model
